# AT3G23460, S-adenosyl-L-methionine-dependent methyltransferases superfamily protein (Arabidopsis thaliana)

Lipid-related gene in the LIPID MAPS Proteome Database (LMP011250). Gene ID 821927. UniProt F4J432.

GO function: methyltransferase activity (IEA)
GO process: lipid biosynthetic process (IEA)
GO component: chloroplast (IDA)
Domains: Mycolic_cyclopropane_synthase; S-adenosyl-L-methionine-dependent methyltransferase